Protein ubiquitination in Chlorocebus pygerythrus (Vervet monkey) (Cercopithecus pygerythrus)

Class: Protein modification

Member: Tripartite motif-containing protein 5, gene TRIM5, UniProt Q5C8U4, EC 2.3.2.27
  S-ubiquitinyl-[E2 ubiquitin-conjugating enzyme]-L-cysteine + [acceptor protein]-L-lysine = [E2 ubiquitin-conjugating enzyme]-L-cysteine + N(6)-ubiquitinyl-[acceptor protein]-L-lysine.
  Location: Cytoplasm. Nucleus
  Function: Capsid-specific restriction factor that prevents infection from non-host-adapted retroviruses. Blocks viral replication early in the life cycle, after viral entry but before reverse transcription. In addition to acting as a capsid-specific restriction factor, also acts as a pattern recognition receptor that activates innate immune signaling in response to the retroviral capsid lattice. Binding to the viral capsid triggers its E3 ubiquitin ligase activity, and in concert with the heterodimeric ubiquitin conjugating enzyme complex UBE2V1-UBE2N (also known as UBC13-UEV1A complex) generates 'Lys-63'-linked polyubiquitin chains, which in turn are catalysts in the autophosphorylation of the MAP3K7/TAK1 complex (includes TAK1, TAB2, and TAB3). Activation of the MAP3K7/TAK1 complex by autophosphorylation results in the induction and expression of NF-kappa-B and MAPK-responsive inflammatory genes, thereby leading to an innate immune response in the infected cell. Restricts infection by human immunodeficiency virus type 1 (HIV-1) and N-tropic murine leukemia virus (N-MLV) (PubMed:22291694). Plays a role in regulating autophagy through activation of autophagy regulator BECN1 by causing its dissociation from its inhibitors BCL2 and TAB2 (By similarity).
